A drug

[Properties]
Formula: C19H21N. HCl
Exact mass: 299.1441
Mol weight: 299.84

[Efficacy]
Antidepressant

[Diseases]
Depression

[Targets]
SLC6A2 (NAT1)
SLC6A4 (HTT)

[Pathways of the targets]
Synaptic vesicle cycle (hsa04721)
Serotonergic synapse (hsa04726)

[Class]
Neuropsychiatric agent
DG01730  Non-selective monoamine reuptake inhibitor
DG01728  Tricyclic antidepressant

The drug described above: Protriptyline hydrochloride (USP)
KEGG drug D00484
Also called: Vivactil (TN)

[Classification]
Anatomical Therapeutic Chemical (ATC) classification > N NERVOUS SYSTEM > N06 PSYCHOANALEPTICS > N06A ANTIDEPRESSANTS > N06AA Non-selective monoamine reuptake inhibitors > N06AA11 Protriptyline
USP drug classification > Antidepressants > Tricyclics > Protriptyline
Drug groups > Neuropsychiatric agent > DG01730  Non-selective monoamine reuptake inhibitor > DG00936  Protriptyline
Drug groups > Neuropsychiatric agent > DG01728  Tricyclic antidepressant > DG00936  Protriptyline
Drug classes > Neuropsychiatric agent > DG01730  Non-selective monoamine reuptake inhibitor
Target-based classification of drugs > Transporters > Solute carrier family > SLC6 > SLC6A2 (NAT1)
Target-based classification of drugs > Transporters > Solute carrier family > SLC6 > SLC6A4 (HTT)
Pharmacogenomic biomarkers [br08341.html] > Polymorphisms and mutations affecting drug response

[Comment]
ATC code: N06AA11
Chemical structure group: DG00936
Product (DG00936): D00484<US>

[Cross-references]
CAS: 1225-55-4
PubChem: 7847550
ChEBI: 8598
LigandBox: D00484
J-GLOBAL: J327.460H
